Regulation of PTEN gene transcription

Organism: Homo sapiens
Source: Reactome R-HSA-8943724

Parent pathway: PTEN Regulation

Transcription of the PTEN gene is regulated at multiple levels. Epigenetic repression involves the recruitment of Mi-2/NuRD upon SALL4 binding to the PTEN promoter (Yang et al. 2008, Lu et al. 2009) or EVI1-mediated recruitment of the polycomb repressor complex (PRC) to the PTEN promoter (Song et al. 2009, Yoshimi et al. 2011). Transcriptional regulation is also elicited by negative regulators, including NR2E1:ATN1 (atrophin-1) complex, JUN (c-Jun), SNAIL and SLUG (Zhang et al. 2006, Vasudevan et al. 2007, Escriva et al. 2008, Uygur et al. 2015) and positive regulators such as TP53 (p53), MAF1, ATF2, EGR1 or PPARG (Stambolic et al. 2001, Virolle et al. 2001, Patel et al. 2001, Shen et al. 2006, Li et al. 2016).
Evidence (PubMed): 16702404, 11781575, 16418168, 17974977, 18172008, 19884659, 11545734, 25728608, 19440552, 11378386, 18487508, 26910647, 21289308

Steps in order:

Reaction 1: mTORC1 phosphorylates MAF1
Activated mTORC1 complex phosphorylates the transcription factor MAF1 on serine residues S60, S68 and S75 (Shor et al. 2010, Michels et al. 2010). mTORC1-mediated phosphorylation of MAF1 inhibits translocation of MAF1 to the nucleus (Shor et al. 2010).
Inputs: 3 ATP + MAF1
Outputs: p-S60,S68,S75-MAF1 + 3 ADP
Location: cytosol
Catalyst: MTORC1:Ragulator:Rag:GNP:RHEB:GTP [lysosomal membrane], protein serine/threonine kinase activity (EC 2.7.11.-)
Where:
  p-S60,S68,S75-MAF1: with O-phospho-L-serine at 60, O-phospho-L-serine at 68, O-phospho-L-serine at 75
  MTORC1:Ragulator:Rag:GNP:RHEB:GTP = complex of Ragulator:Rag:GNP heterodimers:mTORC1, RHEB:GTP
  Ragulator:Rag:GNP heterodimers:mTORC1 = complex of Ragulator:RagA,B:GTP:RagC,D:GDP:SLC38A9, MLST8:MTOR:RPTOR
  Ragulator:RagA,B:GTP:RagC,D:GDP:SLC38A9 = complex of SLC38A9, Ragulator:RagA,B:GTP:RagC,D:GDP
  Ragulator:RagA,B:GTP:RagC,D:GDP = complex of RagA,B:GTP:RagC,D:GDP, Ragulator
  RagA,B:GTP:RagC,D:GDP = complex of RRAGC,RRAGD:GDP, RRAGA, RRAGB:GTP
  RRAGC,RRAGD:GDP = any of RRAGC:GDP, RRAGD:GDP
  RRAGC:GDP = complex of RRAGC, GDP
  RRAGD:GDP = complex of RRAGD, GDP
  RRAGA, RRAGB:GTP = any of RRAGA:GTP, RRAGB:GTP
  RRAGA:GTP = complex of GTP, RRAGA
  RRAGB:GTP = complex of GTP, RRAGB
  Ragulator = complex of LAMTOR4, LAMTOR2, LAMTOR3, LAMTOR1, LAMTOR5
  MLST8:MTOR:RPTOR = complex of mTOR, RPTOR, mLst8
  RHEB:GTP = complex of GTP, Rheb
Evidence (PubMed): 20233713, 20516213
Next: step 2

Reaction 2: MAF1 translocates to the nucleus
Phosphorylation of MAF1 by the activated mTORC1 complex inhibits translocation of MAF1 to the nucleus, and hence its transcriptional activity, but the mechanism has not been elucidated (Shor et al. 2010).
Inputs: MAF1 [cytosol]
Outputs: MAF1 [nucleoplasm]
Negative regulators: MTORC1:Ragulator:Rag:GNP:RHEB:GTP [lysosomal membrane]
Evidence (PubMed): 20233713
Next: step 3

Reaction 3: MAF1 binds the PTEN gene promoter
The transcription factor MAF1 binds to the promoter region of the PTEN gene to stimulate PTEN transcription (Li et al. 2016). MAF1 is known as a transcriptional repressor of RNA polymerase III-dependent genes, such as genes encoding transport RNAs (tRNAs). Phosphorylation of MAF1 by the mTORC1 complex inhibits MAF1 translocation to the nucleus and transcriptional activity of MAF1 (Shor et al. 2010, Michels et al. 2010).
Inputs: MAF1 + PTEN gene
Outputs: MAF1:PTEN gene
Location: nucleoplasm
Where:
  MAF1:PTEN gene = complex of MAF1, PTEN gene
Evidence (PubMed): 20233713, 26910647, 20516213
Next: step 15

Reaction 4: SALL4 binds the PTEN gene promoter
The transcription factor SALL4 binds the promoter of the PTEN gene (Yang et al. 2008, Lu et al. 2009).
Inputs: PTEN gene + SALL4
Outputs: SALL4:PTEN gene
Location: nucleoplasm
Where:
  SALL4:PTEN gene = complex of PTEN gene, SALL4
Evidence (PubMed): 19440552, 18487508
Next: step 5

Reaction 5: SALL4 recruits NuRD to PTEN gene
SALL4 recruits the transcriptional repressor complex NuRD, containing histone deacetylases HDAC1 and HDAC2, to the PTEN gene promoter (Lu et al 2009, Gao et al. 2013). SALL4 may also recruit DNA methyltransferases (DNMTs) to the PTEN promoter (Yang et al. 2012).
Inputs: NuRD complex + SALL4:PTEN gene
Outputs: SALL4:NuRD:PTEN gene
Location: nucleoplasm
Where:
  NuRD complex = complex of MTA1, MTA2, MTA3, (GATAD2A, GATAD2B), Mi-2, RBBP4, HDAC1:HDAC2, RBBP7, MBD3
  MTA1, MTA2, MTA3 = any of MTA1, MTA2, MTA3
  (GATAD2A, GATAD2B) = any of GATAD2A, GATAD2B
  Mi-2 = any of CHD4, CHD3
  HDAC1:HDAC2 = complex of HDAC2, HDAC1
  SALL4:NuRD:PTEN gene = complex of SALL4:NuRD, PTEN gene
  SALL4:NuRD = complex of NuRD complex, SALL4
Evidence (PubMed): 19440552, 23287862, 22128185
Next: step 15

Reaction 6: MECOM (EVI1) binds the PTEN gene promoter
The transcription factor MECOM (EVI1) binds the promoter of the PTEN gene (Yoshimi et al. 2011).
Inputs: PTEN gene + MECOM
Outputs: MECOM:PTEN gene
Location: nucleoplasm
Where:
  MECOM:PTEN gene = complex of PTEN gene, MECOM
Evidence (PubMed): 21289308
Next: step 7

Reaction 7: MECOM (EVI1) recruits polycomb repressor complexes (PRCs) to the PTEN gene promoter
The transcription factor MECOM (EVI1) can associate with the polycomb repressor complexes (PRCs) and recruit them to the promoter of the PTEN gene (Song et al. 2009). Both the BMI1-containing PRC, supposedly PRC1.4, and the EZH2-containing PRC2 complex are recruited to the PTEN promoter, resulting in transcriptional silencing of the PTEN gene (Song et al. 2009, Yoshimi et al. 2011). Since the exact composition of the EZH2-containing PRC2 at the PTEN promoter is not known, the core EZH2-PRC2 complex is shown.
Inputs: PRC1.4,PRC2 (EZH2) core + MECOM:PTEN gene
Outputs: MECOM:(PRC1.4,PRC2 (EZH2) core):PTEN gene
Location: nucleoplasm
Where:
  PRC1.4,PRC2 (EZH2) core = any of PRC2 (EZH2) Core, PRC1.4
  PRC2 (EZH2) Core = complex of EED, EZH2, RBBP4,7, SUZ12
  RBBP4,7 = any of RBBP4, RBBP7
  PRC1.4 = complex of RING1,RNF2, PHC1,PHC2,PHC3, CBX2,CBX4,CBX6,CBX8, BMI1, SCMH1-2
  RING1,RNF2 = any of RING1, RNF2
  PHC1,PHC2,PHC3 = any of PHC1, PHC2, PHC3
  CBX2,CBX4,CBX6,CBX8 = any of CBX2, CBX4, CBX6, CBX8
  MECOM:(PRC1.4,PRC2 (EZH2) core):PTEN gene = complex of PTEN gene, MECOM:(PRC1.4,PRC2 (EZH2) core)
  MECOM:(PRC1.4,PRC2 (EZH2) core) = complex of MECOM, PRC1.4,PRC2 (EZH2) core
Evidence (PubMed): 19884659, 21289308
Next: step 15

Reaction 8: NR2E1 associated with transcription repressors binds PTEN promoter
NR2E1 (TLX) associated with transcription repressors binds the evolutionarily conserved TLX consensus site in the PTEN promoter. NR2E1 inhibits PTEN transcription by associating with various transcriptional repressors, probably in a cell type or tissue specific manner. PTEN transcription is inhibited when NR2E1 forms a complex with ATN1 (atrophin-1) (Zhang et al. 2006, Yokoyama et al. 2008), KDM1A (LSD1) histone methyltransferase containing CoREST complex (Yokoyama et al. 2008), or histone deacetylases HDAC3, HDAC5 or HDAC7 (Sun et al. 2007).
Inputs: PTEN gene + NR2E1:(CoREST complex,ATN1,HDAC3,HDAC5,HDAC7)
Outputs: NR2E1:(CoREST complex,ATN1,HDAC3,HDAC5,HDAC7):PTEN Gene
Location: nucleoplasm
Where:
  NR2E1:(CoREST complex,ATN1,HDAC3,HDAC5,HDAC7) = complex of NR2E1, CoREST complex,ATN1,HDAC3,5,7
  CoREST complex,ATN1,HDAC3,5,7 = any of HDAC3,5,7, ATN1, CoREST complex
  HDAC3,5,7 = any of HDAC3, HDAC5, HDAC7
  CoREST complex = complex of HDAC1:HDAC2, REST, KDM1A, RCOR1
  NR2E1:(CoREST complex,ATN1,HDAC3,HDAC5,HDAC7):PTEN Gene = complex of PTEN gene, NR2E1:(CoREST complex,ATN1,HDAC3,HDAC5,HDAC7)
Evidence (PubMed): 16702404, 18391013, 17873065
Next: step 15

Reaction 9: SNAI1,SNAI2 bind the PTEN gene promoter
The transcriptional repressor SNAI1 (Snail1) binds the promoter of the PTEN gene. Binding of SNAI1 to the PTEN promoter increases in response to ionizing radiation and interferes with binding of TP53 to the PTEN promoter. Phosphorylation of SNAI1 at serine residue S246 may be required for SNAI1-mediated repression of PTEN transcription (Escriva et al. 2008). Another Slug/Snail family member SNAI2 (SLUG) can also bind to the PTEN gene promoter to repress PTEN transcription (Uygur et al. 2015).
Inputs: SNAI1,SNAI2 + PTEN gene
Outputs: SNAI1,SNAI2:PTEN gene
Location: nucleoplasm
Where:
  SNAI1,SNAI2 = any of SNAI1, SNAI2
  SNAI1,SNAI2:PTEN gene = complex of SNAI1,SNAI2, PTEN gene
Evidence (PubMed): 25728608, 18172008
Next: step 15

Reaction 10: p-T69,T71-ATF2 binds PTEN gene promoter
The transcription factor ATF2, activated downstream of stress signaling by p38 MAPKs, binds to ATF response elements in the PTEN gene promoter to activate PTEN transcription. It has not been examined whether ATF2 heterodimerization partners are involved in ATF2-mediated up-regulation of PTEN (Shen et al. 2006).
Inputs: p-T69,T71-ATF2 + PTEN gene
Outputs: p-T69,T71-ATF2:PTEN gene
Location: nucleoplasm
Where:
  p-T69,T71-ATF2: with O-phospho-L-threonine at 71, O-phospho-L-threonine at 69
  p-T69,T71-ATF2:PTEN gene = complex of p-T69,T71-ATF2, PTEN gene
Evidence (PubMed): 16418168
Follows, from another pathway: Phosphorylated MAPKs phosphorylate ATF-2 (in Activation of the AP-1 family of transcription factors)
Next: step 15

Reaction 11: Activated PPARG binds PTEN gene promoter
The nuclear receptor PPARG (PPARgamma), activated by ligand binding, binds to peroxisome proliferator response elements (PPREs) in the promoter of the PTEN gene to activate PTEN transcription. It has not been tested whether nuclear receptors that heterodimerize with PPARG are involved in transcriptional regulation of PTEN (Patel et al. 2001).
Inputs: PPARG:Fatty Acid Ligand + PTEN gene
Outputs: PPARG:Fatty Acid Ligand:PTEN gene
Location: nucleoplasm
Where:
  PPARG:Fatty Acid Ligand = complex of 2 Ligands of PPARG, PPARG
  Ligands of PPARG = any of 13S-HODE, 9S-HODE
  PPARG:Fatty Acid Ligand:PTEN gene = complex of PPARG:Fatty Acid Ligand, PTEN gene
Evidence (PubMed): 11378386
Next: step 15

Reaction 12: TP53 binds the PTEN promoter
PTEN (phosphatase and tensin homolog deleted in chromosome 10) is a tumor suppressor gene that is deleted or mutated in a variety of human cancers. TP53 (p53) binds to the p53-binding site at the PTEN promoter level (Stambolic et al. 2001).
Inputs: TP53 Tetramer + PTEN gene
Outputs: TP53 Tetramer:PTEN Gene
Location: nucleoplasm
Where:
  TP53 Tetramer = complex of 4 TP53
  TP53 Tetramer:PTEN Gene = complex of TP53 Tetramer, PTEN gene
Evidence (PubMed): 11545734
Follows, from another pathway: TP53 forms homotetramers (in Regulation of TP53 Expression)
Next: step 15

Reaction 13: EGR1 binds the PTEN gene promoter
In response to UV-induced DNA damage, expresion levels of both EGR1 and PTEN increase. EGR1 binds directly to the EGR1 binding site GCGGCGGCG in the promoter region of PTEN to stimulate PTEN transcription (Virolle et al. 2001).
Inputs: EGR1 + PTEN gene
Outputs: EGR1:PTEN gene
Location: nucleoplasm
Where:
  EGR1:PTEN gene = complex of EGR1, PTEN gene
Evidence (PubMed): 11781575
Next: step 15

Reaction 14: JUN binds the PTEN gene promoter
The transcription factor JUN binds the AP-1 element in the PTEN gene promoter (Hettinger et al. 2007) and represses PTEN gene transcription. RAS/RAF/MAPK signaling positively affects JUN-mediated inhibition of PTEN transcription, but the mechanism is not known. The JUN partner FOS is not needed for JUN-mediated downregulation of PTEN (Vasudevan et al. 2007).
Inputs: JUN + PTEN gene
Outputs: JUN:PTEN gene
Location: nucleoplasm
Activators (+): p-ERK dimer [cytosol]
Where:
  JUN:PTEN gene = complex of JUN, PTEN gene
  p-ERK dimer = any of phospho-ERK-1 dimer, p-T185,Y187 MAPK1 dimer
  phospho-ERK-1 dimer = complex of 2 p-T202,Y204-MAPK3
  p-T202,Y204-MAPK3: with O-phospho-L-threonine at 202, O4'-phospho-L-tyrosine at 204
  p-T185,Y187 MAPK1 dimer = complex of 2 p-T185,Y187-MAPK1
  p-T185,Y187-MAPK1: with O-phospho-L-threonine at 185, O4'-phospho-L-tyrosine at 187
Evidence (PubMed): 16676006, 17974977
Next: step 15

Reaction 15: PTEN gene transcription is stimulated by TP53, EGR1, PPARG, ATF2, MAF1, and inhibited by NR2E1, SALL4, MECOM, SNAI1, SNAI2, JUN
PTEN (phosphatase and tensin homolog deleted in chromosome 10) is a tumor suppressor gene that is deleted or mutated in a variety of human cancers. TP53 (p53) stimulates PTEN transcription (Stambolic et al. 2000, Singh et al. 2002). PTEN, acting as a negative regulator of PI3K/AKT signaling, affects cell survival, cell cycling, proliferation and migration. PTEN regulates TP53 stability by inhibiting AKT-mediated activation of TP53 ubiquitin ligase MDM2, and thus enhances TP53 transcriptional activity and its own transcriptional activation by TP53. Beside their cross-regulation, PTEN and TP53 can interact and cooperate to regulate survival or apoptotic phenomena (Stambolic et al. 2000, Singh et al. 2002, Nakanishi et al. 2014).
In response to UV induced DNA damage, PTEN transcription is stimulated by binding of the transcription factor EGR1 to the promoter region of PTEN (Virolle et al. 2001).
PTEN transcription is also stimulated by binding of the activated nuclear receptor PPARG (PPARgamma) to peroxisome proliferator response elements (PPREs) in the promoter of the PTEN gene (Patel et al. 2001), binding of the ATF2 transcription factor, activated by stress kinases of the p38 MAPK family, to ATF response elements in the PTEN gene promoter (Shen et al. 2006) and by the transcription factor MAF1 (Li et al. 2016).
NR2E1 (TLX) associated with transcription repressors binds the evolutionarily conserved TLX consensus site in the PTEN promoter. NR2E1 inhibits PTEN transcription by associating with various transcriptional repressors, probably in a cell type or tissue specific manner. PTEN transcription is inhibited when NR2E1 forms a complex with ATN1 (atrophin-1) (Zhang et al. 2006, Yokoyama et al. 2008), KDM1A (LSD1) histone methyltransferase containing CoREST complex (Yokoyama et al. 2008), or histone deacetylases HDAC3, HDAC5 or HDAC7 (Sun et al. 2007).
Binding of the transcriptional repressor SNAI1 (Snail1) to the PTEN promoter represses PTEN transcription. SNAI1-mediated repression of PTEN transcription may require phosphorylation of SNAI1 on serine residue S246. Binding of SNAI1 to the PTEN promoter increases in response to ionizing radiation and is implicated in SNAI1-mediated resistance to gamma-radiation induced apoptosis (Escriva et al. 2008). Binding of another Slug/Snail family member SNAI2 (SLUG) to the PTEN gene promoter also represses PTEN transcription (Uygur et al. 2015).
Binding of JUN to the AP-1 element in the PTEN gene promoter (Hettinger et al. 2007) inhibits PTEN transcription. JUN partner FOS is not needed for JUN-mediated downregulation of PTEN (Vasudevan et al. 2007).
Binding of the transcription factor SALL4 to the PTEN gene promoter (Yang et al. 2008) and SALL4-medaited recruitment of the transcriptional repressor complex NuRD (Lu et al. 2009, Gao et al. 2013), containing histone deacetylases HDAC1 and HDAC2, inhibits the PTEN gene transcription. SALL4-mediated recruitment of DNA methyltransferases (DNMTs) is also implicated in transcriptional repression of PTEN (Yang et al. 2012).
Binding of the transcription factor MECOM (EVI1) to the PTEN gene promoter and MECOM-mediated recruitment of polycomb repressor complexes containing BMI1 (supposedly PRC1.4), and EZH2 (PRC2) leads to repression of PTEN transcription (Song et al. 2009, Yoshimi et al. 2011).
Inputs: PTEN gene [nucleoplasm]
Outputs: PTEN mRNA [cytosol]
Activators (+): PPARG:Fatty Acid Ligand:PTEN gene [nucleoplasm] (active unit: PPARG:Fatty Acid Ligand) | TP53 Tetramer:PTEN Gene [nucleoplasm] (active unit: TP53 Tetramer) | MAF1:PTEN gene [nucleoplasm] (active unit: MAF1) | p-T69,T71-ATF2:PTEN gene [nucleoplasm] (active unit: p-T69,T71-ATF2) | EGR1:PTEN gene [nucleoplasm] (active unit: EGR1)
Negative regulators: JUN:PTEN gene [nucleoplasm] (active unit: JUN) | SALL4:NuRD:PTEN gene [nucleoplasm] (active unit: SALL4:NuRD) | MECOM:(PRC1.4,PRC2 (EZH2) core):PTEN gene [nucleoplasm] (active unit: MECOM:(PRC1.4,PRC2 (EZH2) core)) | NR2E1:(CoREST complex,ATN1,HDAC3,HDAC5,HDAC7):PTEN Gene [nucleoplasm] (active unit: NR2E1:(CoREST complex,ATN1,HDAC3,HDAC5,HDAC7)) | SNAI1,SNAI2:PTEN gene [nucleoplasm] (active unit: SNAI1,SNAI2)
Evidence (PubMed): 24718924, 16702404, 18391013, 11781575, 16676006, 16418168, 23287862, 17873065, 17974977, 18172008, 22128185, 19884659, 11545734, 25728608, 11378386, 19440552, 18487508, 26910647, 21289308, 11959846
Leads on, in another pathway, to: miR-19a microRNA binds PTEN mRNA (in Regulation of PTEN mRNA translation); miR-25 microRNA binds PTEN mRNA (in Regulation of PTEN mRNA translation); miR-21 nonendonucleolytic RISC binds PTEN mRNA (in Regulation of PTEN mRNA translation); miR-22 microRNA binds PTEN mRNA (in Regulation of PTEN mRNA translation); miR-93 microRNA binds PTEN mRNA (in Regulation of PTEN mRNA translation); miR-106 microRNAs bind PTEN mRNA (in Regulation of PTEN mRNA translation); miR-214 microRNA binds PTEN mRNA (in Regulation of PTEN mRNA translation); miR-26A microRNAs bind PTEN mRNA (in Regulation of PTEN mRNA translation); miR-20 microRNAs bind PTEN mRNA (in Regulation of PTEN mRNA translation); miR-17 microRNA binds PTEN mRNA (in Regulation of PTEN mRNA translation); miR-19b microRNA binds PTEN mRNA (in Regulation of PTEN mRNA translation); miR-205 microRNA binds PTEN mRNA (in Regulation of PTEN mRNA translation)

Members (61): ATF2, ATN1, BMI1, CBX2, CBX4, CBX6, CBX8, CHD3, CHD4, EED, EGR1, EZH2, GATAD2A, GATAD2B, HDAC1, HDAC2, HDAC3, HDAC5, HDAC7, JUN, KDM1A, LAMTOR1, LAMTOR2, LAMTOR3, LAMTOR4, LAMTOR5, MAF1, MAPK1, MAPK3, MBD3, MECOM, MLST8, MTA1, MTA2, MTA3, MTOR, NR2E1, PHC1, PHC2, PHC3, PPARG, PTEN, RBBP4, RBBP7, RCOR1, REST, RHEB, RING1, RNF2, RPTOR, RRAGA, RRAGB, RRAGC, RRAGD, SALL4, SCMH1, SLC38A9, SNAI1, SNAI2, SUZ12, TP53